Ptk6 (PTK6 protein tyrosine kinase 6)
Mus musculus, PhosphoSitePlus regulatory sites

Protein type: EC 2.7.10.2; KINASE; Kinase, protein; Protein kinase, TK; Protein kinase, tyrosine (non-receptor)
UniProt: Q64434

Modified sites with a known effect (1):
- Y447 phosphorylation: KLTGITRyENLV___ | function: enzymatic activity, inhibited | process: RNA stability, altered | protein binding: KHDRBS1 (induced) | PMID 10913193
